Clofibrate
Canis lupus familiaris, Comparative Toxicogenomics Database, MeSH D002994

Clofibrate results in increased expression of protein:
- ACADVL, ASL, CPS1, CYP2E1, DLST, ECHS1, GDI1, HSPD1, KRT1, PC, PCK2, UQCRC1 (PMID 19952500)

Clofibrate results in decreased expression of mRNA:
- CYP1A2, CYP2A13, CYP2B6, CYP2C18, CYP3A12, CYP3A26, GSTA3, GSTA4, GSTK1, GSTM1, GSTM5, GSTO1 (PMID 19952500)

Clofibrate results in decreased expression of protein:
- AGXT, AHCY, ASS1, GSTA3, KRT18, PRDX6, SELENBP1, SHMT1, UGP2, UROC1 (PMID 19952500)

Clofibrate results in increased expression of mRNA:
- ACAA2, CPT2, CYP4A11, HADH, MGST1 (PMID 19952500)
